Organism: Homo sapiens
Source: PhosphoSitePlus regulatory sites

Modified sites with a known effect (4):
- S762 phosphorylation: ECSKVMHsSPSSPSS | domain Oxysterol_BP | function: molecular association, regulation; protein conformation | process: signaling pathway regulation | protein binding: Vimentin (induced) | PMID 30925160
- S763 phosphorylation: CSKVMHSsPSSPSSD | domain Oxysterol_BP | function: molecular association, regulation; protein conformation | process: signaling pathway regulation | protein binding: Vimentin (induced) | PMID 30925160
- S766 phosphorylation: VMHSSPSsPSSDGKQ | domain Oxysterol_BP | function: molecular association, regulation; protein conformation | process: signaling pathway regulation | protein binding: Vimentin (induced) | PMID 30925160
- S768 phosphorylation: HSSPSSPsSDGKQKT | domain Oxysterol_BP | function: molecular association, regulation; protein conformation | process: signaling pathway regulation | protein binding: Vimentin (induced) | PMID 30925160

Protein: OSBP2 (oxysterol binding protein 2)
UniProt: Q969R2
